Phosphorylated MAP kinase kinase MKK1/SSP32 (MAP kinase kinase MKK1/SSP32, MKK1, UniProt P32490)

Organism: Saccharomyces cerevisiae S288C
Modifications: Phosphate on MKK1
EC: 2.7.12.2

Regulation
Phosphorylated serine/threonine-protein kinase BCK1/SLK1/SSP31 activates (+) Phosphorylated MAP kinase kinase MKK1/SSP32

Function
MAPKK involved in the protein kinase C signaling pathway; involved in control of cell integrity; upon activation by Bck1p phosphorylates downstream target, Slt2p; functionally redundant with Mkk2p; MKK1 has a paralog, MKK2, that arose from the whole genome duplication. - Yeast Genome